Magnesium chloride hexahydrate (cpd30640) in ModelSEED biochemistry

Synonyms: MgCl2-6H2O

Formed in:
- Magnesium chloride hexahydrate [inside] <=> Magnesium chloride hexahydrate [outside] (rxn39152)